Riboflavin biosynthesis in Salinispora arenicola (strain CNS-205)

Class: Cofactor biosynthesis

Sub-pathway: 2-hydroxy-3-oxobutyl phosphate from D-ribulose 5-phosphate
Step 1 of 1: Riboflavin biosynthesis protein RibBA, gene ribBA (Sare_1870), UniProt A8LY38, EC 4.1.99.12, 3.5.4.25
  D-ribulose 5-phosphate = (2S)-2-hydroxy-3-oxobutyl phosphate + formate + H(+) [RHEA:18457]
  GTP + 4 H2O = 2,5-diamino-6-hydroxy-4-(5-phosphoribosylamino)-pyrimidine + formate + 2 phosphate + 3 H(+) [RHEA:23704]
  Cofactors: Mg(2+), Mn(2+), Zn(2+)
  Function: Catalyzes the conversion of D-ribulose 5-phosphate to formate and 3,4-dihydroxy-2-butanone 4-phosphate.
  Function: Catalyzes the conversion of GTP to 2,5-diamino-6-ribosylamino-4(3H)-pyrimidinone 5'-phosphate (DARP), formate and pyrophosphate.
  Evidence for the pathway: by sequence model

Sub-pathway: 5-amino-6-(D-ribitylamino)uracil from GTP
Step 1 of 4: Riboflavin biosynthesis protein RibBA, gene ribBA (Sare_1870), UniProt A8LY38, EC 4.1.99.12, 3.5.4.25
  D-ribulose 5-phosphate = (2S)-2-hydroxy-3-oxobutyl phosphate + formate + H(+) [RHEA:18457]
  GTP + 4 H2O = 2,5-diamino-6-hydroxy-4-(5-phosphoribosylamino)-pyrimidine + formate + 2 phosphate + 3 H(+) [RHEA:23704]
  Cofactors: Mg(2+), Mn(2+), Zn(2+)
  Function: Catalyzes the conversion of D-ribulose 5-phosphate to formate and 3,4-dihydroxy-2-butanone 4-phosphate.
  Function: Catalyzes the conversion of GTP to 2,5-diamino-6-ribosylamino-4(3H)-pyrimidinone 5'-phosphate (DARP), formate and pyrophosphate.
  Evidence for the pathway: by sequence model

Sub-pathway: riboflavin from 2-hydroxy-3-oxobutyl phosphate and 5-amino-6-(D-ribitylamino)uracil
Step 1 of 2: 6,7-dimethyl-8-ribityllumazine synthase, gene ribH (Sare_1871), UniProt A8LY39, EC 2.5.1.78
  (2S)-2-hydroxy-3-oxobutyl phosphate + 5-amino-6-(D-ribitylamino)uracil = 6,7-dimethyl-8-(1-D-ribityl)lumazine + phosphate + 2 H2O + H(+) [RHEA:26152]
  Function: Catalyzes the formation of 6,7-dimethyl-8-ribityllumazine by condensation of 5-amino-6-(D-ribitylamino)uracil with 3,4-dihydroxy-2-butanone 4-phosphate. This is the penultimate step in the biosynthesis of riboflavin.
  Evidence for the pathway: by sequence model
